Pathway figure: Withaferin A and Its Derivatives in the Management of Alzheimer’s Disease: Recent Trends and Future Perspectives
Paper: Role of Withaferin A and Its Derivatives in the Management of Alzheimer’s Disease: Recent Trends and Future Perspectives. Rajib Das, et al. Molecules. 2021 Jun;26(12):3696. PMC8234716, F1

Caption: Biosynthesis of WA. Abbreviations: ACT: acetyltransferase; HMGS: hydroxymethyl glutaryl CoA synthase; HMG-CoA: 3-hydroxy-3-methylglutaryl-co enzyme; HMGR: 3-hydroxy-3-methylglutaryl-coenzyme A reductase; MVAK: mevalonate kinase; IPP: 3-isopentenyl pyrophosphate; GPPS: geranyl pyrophosphate synthase; FPPS: farnesyl diphosphate synthase; SQS: squalene synthase; SQE: squalene epoxidase; CAS: cycloartenol synthase; SMT: sterol methyl transferase; ODM: obtusifoliol-14-demethylase; DOXP: deoxy xylulose pathway; MEP: methyl erythreitol pathway; DXS: 1-deoxy-d-xylulose-5-phosphate synthase; DXR: 1-deoxy-d-xylulose-5-phosphate reductase; WA: withaferin A.
